SRSF9: innate immunity interactions
Curated in InnateDB. Organism: Homo sapiens.

EED interacts with SRSF9 (physical association). anti bait coimmunoprecipitation, epithelial cell, prostate gland, PMID 24457600; affinity chromatography technology, PMID 24457600
EZH2 interacts with SRSF9 (physical association). anti bait coimmunoprecipitation, epithelial cell, prostate gland, PMID 24457600; affinity chromatography technology, PMID 24457600
Phosphorylation of SRSF9 by SRPK2 (phosphorylation reaction; SRPK2 as enzyme, SRSF9 as enzyme target). protein kinase assay, PMID 23602568
RNF2 interacts with SRSF9 (physical association). anti bait coimmunoprecipitation, epithelial cell, prostate gland, PMID 24457600; affinity chromatography technology, PMID 24457600
SRSF9 interacts with ELAVL1 (physical association; SRSF9 rna). anti bait coimmunoprecipitation, epithelial cell, cervical cancer cell line, PMID 19322201
SUZ12 interacts with SRSF9 (physical association). anti bait coimmunoprecipitation, epithelial cell, prostate gland, PMID 24457600; affinity chromatography technology, PMID 24457600